# CD89 antigen
KEGG ortholog K06513
Symbol: FCAR, CD89

[Pathways]
  Phagosome (map04145)
  Staphylococcus aureus infection (map05150)

[Functional classification]
  KEGG Orthology (KO) > Brite Hierarchies > Protein families: genetic information processing > Membrane trafficking
  KEGG Orthology (KO) > Brite Hierarchies > Protein families: signaling and cellular processes > CD molecules
  Membrane trafficking > Endocytosis > Phagocytosis > Fc receptors
  CD molecules > Proteins

[Genes in model organisms]
  Homo sapiens (human): FCAR
  Rattus norvegicus (rat): Fcar

[References]
  Maliszewski CR et al. Expression cloning of a human Fc receptor for IgA. J Exp Med 172:1665-72 (1990) PMID:2258698
  Herr AB et al. Insights into IgA-mediated immune responses from the crystal structures of human FcalphaRI and its complex with IgA1-Fc. Nature 423:614-20 (2003) doi:10.1038/nature01685
